Pathway figure: Chemistry of the retinoid cycle reactions in the vertebrate retina
Paper: Evaluation of the role of the retinal G protein-coupled receptor (RGR) in the vertebrate retina in vivo. Tadao Maeda, et al. J Neurochem. ;85(4):944-956. PMC1435694, F1
Candidate Homo sapiens genes, from OCR of the figure and alias matching: RGR, RPE65, RPE
Candidate Mus musculus genes, from OCR of the figure and alias matching: Rgr, Rpe65, Rpe

Caption: Chemistry of the retinoid cycle reactions in the vertebrate retina. The retinoid cycle reactions were reviewed recently (). In the rod outer segment (ROS), light causes the isomerization (reaction a) of rhodopsin chromophore, 11-cis-retinylidene (1), to all-trans-retinylidene. All-trans-retinal (2) is hydrolyzed and then reduced (reaction b) in the reaction catalyzed by all-trans-retinal-specific RDH(s). All-trans-retinol (3) diffuses to RPE where it is esterified by LRAT (reaction c) to retinyl esters (4). All-trans-retinyl esters can be hydrolyzed by a yet unidentified retinyl hydrolase (reaction f) generating all-trans-retinol. Next, the pathway branches and all-trans-retinol, or its derivative, is isomerized to 11-cis-retinol (5) in a reaction that involves an abundant RPE protein, termed RPE65 (poorly defined reactions d). 11-cis-retinol is then oxidized by 11-cis-RDH (RDH5) and other dehydrogenases () to 11-cis-retinal (6) (reaction e) to complete the cycle (modified version from ()). An alternative branch involves oxidation of all-trans-retinol to all-trans-retinal (reaction g) and photoisomerization by RGR of the aldehyde to 11-cis-retinal (reaction h). 11-cis-retinal diffuses back to ROS, where it recombines with opsin to reform rhodopsin.
